Pathway figure: F igure  6.—
Paper: The Cdc34/SCF Ubiquitination Complex Mediates Saccharomyces cerevisiae Cell Wall Integrity. Xaralabos Varelas, et al. Genetics. 2006 Dec;174(4):1825-1839. PMC1698636, F igure  6.—
Automatic matches of the figure's words to Homo sapiens gene names (unchecked): LRG1, SDS, CDC34

Caption: Model for the role of the Cdc34/SCF complex in the maintenance of cell wall integrity. Depicted is our model for the role of the Cdc34/SCF complex in the regulation of cell wall integrity. In this model, the Cdc34/SCF complex regulates Rho1 function, thereby affecting several pathways, including the Slt2 signaling pathway as well as 1,3-β-glucan synthesis. This would result in transcriptional variation of genes required for cell wall biogenesis and organization. Several potential Cdc34/SCF targets exist, which could include Rho1 or negative regulators of Rho1 such as the Rho1-GAPs.
